erucyl amide
Sus scrofa, Comparative Toxicogenomics Database, MeSH C049508

Effects on cell and tissue processes:
- [Bungarotoxins affects metabolic process] which results in decreased abundance of erucyl amide, in Serum (PMID 34343594)
